chlorophyll a biosynthesis II

Source: MetaCyc pathway diagram

Processes:
1. 3,8-divinyl chlorophyllide a + NADPH + H+ => chlorophyllide a + NADP+
2. GGPP + chlorophyllide a + H+ => geranylgeranyl chlorophyll a + diphosphate
   catalysed by: chlorophyll synthetase
3. NADPH + H+ + geranylgeranyl chlorophyll a => NADP+ + dihydrogeranylgeranyl chlorophyll a
   catalysed by: AT1G74470 [chloroplast]
4. dihydrogeranylgeranyl chlorophyll a + H+ + NADPH => tetrahydrogeranylgeranyl chlorophyll a + NADP+
   catalysed by: AT1G74470 [chloroplast]
5. tetrahydrogeranylgeranyl chlorophyll a + NADPH + H+ => NADP+ + chlorophyll a
   catalysed by: AT1G74470 [chloroplast]

Identifier: PWY-5064
